Organism: Methanococcus maripaludis (strain C7 / ATCC BAA-1331)

Sub-pathway: (S)-dihydroorotate from bicarbonate
Step 1 of 3: Carbamoyl phosphate synthase small chain, gene carA (MmarC7_0836), UniProt A6VHH7, EC 6.3.5.5
  hydrogencarbonate + L-glutamine + 2 ATP + H2O = carbamoyl phosphate + L-glutamate + 2 ADP + phosphate + 2 H(+) [RHEA:18633]
  L-glutamine + H2O = L-glutamate + NH4(+) [RHEA:15889]
  Function: Small subunit of the glutamine-dependent carbamoyl phosphate synthetase (CPSase). CPSase catalyzes the formation of carbamoyl phosphate from the ammonia moiety of glutamine, carbonate, and phosphate donated by ATP, constituting the first step of 2 biosynthetic pathways, one leading to arginine and/or urea and the other to pyrimidine nucleotides. The small subunit (glutamine amidotransferase) binds and cleaves glutamine to supply the large subunit with the substrate ammonia.
  Evidence for the pathway: by sequence model
Step 2 of 3: Aspartate carbamoyltransferase catalytic subunit, gene pyrB (MmarC7_0931), UniProt A6VHS2, EC 2.1.3.2
  carbamoyl phosphate + L-aspartate = N-carbamoyl-L-aspartate + phosphate + H(+) [RHEA:20013]
  Evidence for the pathway: by sequence model

Pathway: UMP biosynthesis via de novo pathway (pyrimidine metabolism) in Methanococcus maripaludis (strain C7 / ATCC BAA-1331).
